Pregnenolone
KEGG drug group DG01792

[Members]
- D00143  Pregnenolone (JAN/INN)
- D05604  Pregnenolone succinate (USAN)
